Metabolomic Analysis of the Takifugu Obscurus Gill under Acute Hypoxic Stress
Metabolomic Analysis of the Takifugu Obscurus Gill under Acute Hypoxic Stress. Huakun Zhang, et al. Animals (Basel). 2022 Oct;12(19):2611. PMC9559691, F5

Schematic showing the FoxO signaling pathway under hypoxic stress. The main processes affected by hypoxia are boxed in blue.

Automatic matches of the figure's words to Homo sapiens gene names (unchecked): INS, INSR, GRB2, PTEN, PDK1, PDK2, STAT3, SMAD4, NLK, SMAD3, SKP2, MDM2, CDK2, USP7
